Pathway figure: Function of CARMIL1 in IL-1 Signaling
Paper: The Leucine-Rich Repeat Region of CARMIL1 Regulates IL-1-Mediated ERK Activation, MMP Expression, and Collagen Degradation. Qin Wang, et al. Cell Rep. ;31(13):107781-107781. PMC8713033, F6
Candidate Homo sapiens genes, from OCR of the figure and alias matching: CARMIL1, MYD88, IRAK2, IRAK1, SRC, PRD
Candidate Mus musculus genes, from OCR of the figure and alias matching: Carmil1, Myd88, Irak2, Irak1, Src

Caption: In spreading cells, FAs are formed under the extracellular matrix. In the FA complexes, the leucine-rich repeat region of CARMIL1 regulates the recruitment of effector molecules IL-1R1 and IRAK to facilitate the regulatory processes involved in IL-1-mediated ERK to MMP pathway.
